Protein: TEX12 (testis expressed 12)
Organism: Homo sapiens
Source: PhosphoSitePlus regulatory sites
UniProt: Q9BXU0

Modified sites with a known effect (1):
- Y48 phosphorylation: SEISGLFyKDEALEK | domain TEX12 | process: cell cycle regulation; carcinogenesis, induced; chromatin organization, altered; cell growth, induced | PMID 34880391
